MNXR191450: 3-hydroxycerotyl-[acp] dehydrase

Reaction: R-3-hydroxycerotoyl-ACPs = Trans-D2-hexacos-2-enoyl-ACPs + H2O
Mass and charge balanced.
EC numbers: 2.3.1.-

The same reaction in each source database:
- ModelSEED rxn20832 (3-hydroxycerotyl-[acp] dehydrase; RXN-10061.c): R-3-hydroxycerotoyl-ACPs = H2O + Trans-D2-hexacos-2-enoyl-ACPs
